Ciliary neurotrophic factor (CNTF, UniProt P26441)

Organism: Homo sapiens

Function:
CNTF is a survival factor for various neuronal cell types. Seems to prevent the degeneration of motor axons after axotomy.

Reactions it takes part in:
Interleukin-24 + Ciliary neurotrophic factor + pro-epidermal growth factor => Receptor+JAK